Text mining of the figure suggests these Homo sapiens genes: GOT1, KLHL27, GLTP, PDC

Caption: Metabolic reconstruction of “Ca. A. rohweri” illustrating known and uncharacterized transporters and known metabolic pathways. “Candidatus A. rohweri” must import many host precursors to synthesize compounds such as terpenoids, peptidoglycan, and fatty acids. While some transporters and symporters have been characterized, others are predicted (gray coloration) based on the inability of the organism to synthesize precursors and evidence of uptake by other species of Rickettsiales. DMAPP dimethylallyl pyrophosphate, EamA rickettsial S-adenosylmethionine (SAM) transporter, EnvZ-OmpR osmoregulatory two-component system, FPP trans,trans-farnesyl diphosphate, GlnA glutamine synthetase, GlnHPQ glutamine permease ABC transporter, GltP Glu symporter, GOT1 glutamic-oxaloacetic transaminase 1, IPP isopentenyl diphosphate, LPS lipopolysaccharide, NAG-1-P N-acetylglucosamine-1-P, NtrY-NtrX nitrogen sensing two-component system, Oxidative phosphorylation pathway: complex I NADH:ubiquinone oxidoredutase, complex II succinate:ubiquinone oxidoreductase, complex III ubiquinol:cytochrome c oxidoreductase, cyt c cytochrome c, and complex IV, cytochrome c oxidase. PDC pyruvate dehydrogenase complex, PEP phosphoenolpyruvate, PGN peptidoglycan, PhoR-PhoB phosphate and ferric iron sensing two-component system, ppdk pyruvate phosphate dikinase, ProP proline/glycine betaine transporter, SecYEG/SecA bacterial secretion system (Sec), T4SS Type IV secretion system, TCA tricarboxylic acid cycle, tlc ADP/ATP translocase gene, UDP-glucose uridine diphosphate glucose
Paper: Phylogenetic, genomic, and biogeographic characterization of a novel and ubiquitous marine invertebrate-associated Rickettsiales parasite, Candidatus Aquarickettsia rohweri, gen. nov., sp. nov. J. Grace Klinges, et al. ISME J. 2019 Dec;13(12):2938-2953. PMC6863919, Fig. 5
Pathway figure: Metabolic reconstruction of “Ca
